Type: protein
Organism: Homo sapiens

Curated causal relations that act on it:
- BCOR (BCL-6 corepressor) up-regulates the activity of [this protein] by binding.
  Evidence (PMID 10898795; Homo sapiens, HEK-293 cell): In this study we have shown that BCoR interacts with BCL-6 and potentiates transcriptional repression by BCL-6 with striking specificity.
- NCOR1 (Nuclear receptor corepressor 1) up-regulates the activity of [this protein] by binding.
  Evidence (PMID 10898795; Homo sapiens, HEK-293 cell): The POZ domains of BCL-6 and several other POZ proteins interact with corepressors N-CoR and SMRT.
- NCOR2 (Nuclear receptor corepressor 2) up-regulates the activity of [this protein] by binding.
  Evidence (PMID 10898795; Homo sapiens, HEK-293 cell): The POZ domains of BCL-6 and several other POZ proteins interact with corepressors N-CoR and SMRT.
- IL21 (Interleukin-21) increases the expression of [this protein] by transcriptional regulation (indirect).
  Evidence (PMID 22486304; Homo sapiens, T-lymphocyte, lymphoma cell): Interleukin-21 inhibits humoral response to an hiv dna vaccine by enhancing bcl-6 andpax-5expression.
- FBXO11 (F-box only protein 11) down-regulates [this protein] by binding.
  Evidence (PMID 22113614; Homo sapiens, lymphoma cell): Fbxo11 targets [this protein] for degradation
- ERK1/2 (protein family: MAPK3, MAPK1) down-regulates [this protein] by phosphorylation.
  Evidence (PMID 9649500; Homo sapiens, T-lymphocyte, lymphoma cell; inferred from 70% family members): Here we show that antigen receptor activation leads to bcl-6 phosphorylation by mitogen-activated protein kinase (mapk). Phosphorylation, in turn, targets bcl-6 for rapid degradation by the ubiquitin/proteasome pathway.
- Gbeta (protein family: GNB5, GNB3, GNB1, GNB2, GNB4) down-regulates [this protein] by phosphorylation.
  Evidence (PMID 9649500; Homo sapiens, T-lymphocyte, lymphoma cell; inferred from 70% family members): Here we show that antigen receptor activation leads to bcl-6 phosphorylation by mitogen-activated protein kinase (mapk). Phosphorylation, in turn, targets bcl-6 for rapid degradation by the ubiquitin/proteasome pathway.
- MAPK1 (Mitogen-activated protein kinase 1) down-regulates [this protein] by phosphorylation at Ser343 (KSDCQPNsPTESCSS), Ser333 (KGLVSPQsPQKSDCQ).
  Evidence (PMID 9649500; Homo sapiens, T-lymphocyte, lymphoma cell): Here we show that antigen receptor activation leads to bcl-6 phosphorylation by mitogen-activated protein kinase (mapk). Phosphorylation, in turn, targets bcl-6 for rapid degradation by the ubiquitin/proteasome pathway.
- MAPK3 (Mitogen-activated protein kinase 3) down-regulates [this protein] by phosphorylation at Ser343 (KSDCQPNsPTESCSS), Ser333 (KGLVSPQsPQKSDCQ).
  Evidence (PMID 9649500; Homo sapiens, T-lymphocyte, lymphoma cell): Here we show that antigen receptor activation leads to bcl-6 phosphorylation by mitogen-activated protein kinase (mapk). Phosphorylation, in turn, targets bcl-6 for rapid degradation by the ubiquitin/proteasome pathway.
- PAK1 (Serine/threonine-protein kinase PAK 1) down-regulates the activity of [this protein] by phosphorylation.
  Evidence (PMID 22723377; Homo sapiens): The transcriptional repressor B-cell lymphoma (BCL)-6 downregulates genes involved in cell-cycle progression and becomes inactivated following phosphorylation by the Rac1 GTPase-activated protein kinase PAK1.
- PRKD2 (Serine/threonine-protein kinase D2) down-regulates the activity of [this protein] by phosphorylation.
  Evidence (PMID 31980486; Homo sapiens): Prkd2 directly binds to [this protein] and Prkd2-dependent phosphorylation of [this protein] is necessary to constrain [this protein] to the cytoplasm, thereby limiting TFH development.
- CTCF (Transcriptional repressor CTCF) represses the expression of [this protein] by transcriptional regulation (indirect).
  Evidence (PMID 20733034; Homo sapiens, B-cell lymphoma cell): Inhibition of DNA methyltransferases decreased [this protein] mRNA abundance, suggesting a role for these methylated CpGs in positively regulating [this protein] transcription. The enhancer-blocking transcription factor CTCF bound to this intronic region in a methylation-sensitive manner. Depletion of CTCF by short hairpin RNA in neoplastic plasma cells that do not express [this protein] resulted in up-regulation of [this protein] transcription.

Regulated entity: BCL6
Identifier: P41182
Protein name: B-cell lymphoma 6 protein